Soot (part 1 of 2)
Homo sapiens, Comparative Toxicogenomics Database, MeSH D053260

Soot results in increased expression of mRNA:
- CAT, CCL5, DUSP1, GPX2, GPX4, GTF2I, MGST3, MPV17, PRDX5, PTGS2, PXDN, SELENOS, SOD2, TXNRD2, UCP2 (PMID 33772346)
- CCL20, CCR3, CEBPB, CXCL1, CXCL10, CXCL11, CXCL3, IL1RN, IL36G, LTB, TNF, TOLLIP (PMID 19428942)
- BECN1, IL1R1, LARP1, OGG1, PRKAG3, SESN3, SLC25A24 (PMID 28410501)
- CXCL8, CYP1B1, HBEGF, MMP1 (PMID 18684396)
- IL1A, IL6, MMP2, MMP9 (PMID 24982919)
- BCL2, GAS7, SHH (PMID 23634900)
- CASP1, NLRP3, PYCARD (PMID 35298317)
- IL33, JUN (PMID 35776887)
- CCL2 (PMID 24669321)
- CSF2 (PMID 10645887)
- EDN1 (PMID 31022427)
- IL1B (PMID 32932874)
- NFKB1 (PMID 10541885)

Soot results in decreased expression of mRNA:
- APC, CAV2, CCL2, CCNB2, CSF1, IL6, MAPK6, MMP2, NFYB, NR3C1, PLK1, PPP2R5C, RUNX2, SLK, SMAD2, TGFBR1, TP53, VEGFA (PMID 23634900)
- CCL17, CCL19, CCL21, CCL24, CCR6, CCR7, CCR8, CXCL13, CXCL6, CXCR1, CXCR2, IFNA2, IL36RN, IL37, LTA, SPP1, XCR1 (PMID 19428942)
- CALCOCO2, FCER1G, FGA, HAMP, HRH4, MFN2, NR4A2, P2RX1, PLEKHM1, RORA, SLCO1A2, THBS1, TMEM74, TRIL (PMID 28410501)
- ABCG1, NOS3 (PMID 31022427)
- NFE2L2, SOD2 (PMID 32932874)

Soot results in increased expression of protein:
- ACO1, CNN2, EIF2S2, EIF4H, ENO1, KHSRP, KRT9, LASP1, LMNA, NDUFV1, PCNP, VBP1 (PMID 24464499)
- ATP2A2, CNIH4, GOT2, JUN, SQSTM1 (PMID 35776887)
- CSF2, CXCL2, CXCL8, IL6, MMP1 (PMID 18684396)
- IL1B, TNF, VEGFA (PMID 22336131)
- NBR1, SNCA (PMID 25498254)
- ICAM1 (PMID 22313677)
- VCAM1 (PMID 19884647)

Soot analog results in increased expression of protein:
- APAF1, ATG12, ATG16L1, ATG3, ATG5, ATG7, BAX, BECN1, CASP3, CASP9, GABARAPL1, HMOX1, PRKDC (PMID 30240709)
- ICAM1, VCAM1 (PMID 22885096)

Soot results in decreased expression of protein modified form:
- ACTB, ACTL6A, CRK, DPYSL3, EEF2, EIF5A, GLOD4, GSTP1, KRT18, MVP, RACK1 (PMID 24464499)

Soot affects the methylation of promoter:
- MAP3K2, MAP3K6, MAP4K3, MAPK13, MAPK6, MAPKAPK2, MEF2A, MKNK2, RELA, RPS6KB2, SHC1 (PMID 25395096)

Soot results in increased expression of protein modified form:
- ANXA3, CASP7, CIAPIN1, DPYSL3, FN1, GSTP1, HNRNPH3, ITGA6, MYDGF, SRPK1 (PMID 24464499)

Soot results in increased secretion of protein:
- CXCL8, IL1B, IL6, TNF (PMID 24669321)
- CSF2 (PMID 19464580)
- SPP1 (PMID 25216247)

Soot results in decreased expression of protein:
- ACTB, HNRNPC, MVP, PHB1 (PMID 24464499)

Soot results in decreased methylation of promoter:
- ICAM1, IFNG (PMID 25769179)
- IL4, NOS2 (PMID 28588744)

Soot analog results in increased phosphorylation of protein:
- AKT1, MTOR (PMID 30240709)

Soot results in decreased activity of protein:
- CAT (PMID 31860784)
- PPARG (PMID 24464499)

Soot analog results in decreased expression of protein:
- BCL2 (PMID 30240709)

Soot affects the expression of:
- ICAM1 (PMID 21349799)

Interactions in context:
- [Ozone results in increased abundance of Soot metabolite] which results in decreased expression of A2M mRNA (PMID 28410501)
- [Soot co-treated with Benzo(a)pyrene] results in increased expression of ACO1 protein (PMID 24464499)
- [Soot co-treated with Benzo(a)pyrene] results in increased expression of ACTB protein modified form (PMID 24464499)
- AGO1 gene SNP affects the susceptibility to Soot (PMID 26724585)
- [Ozone results in increased abundance of Soot metabolite] which results in decreased expression of AHSG mRNA (PMID 28410501)
- [Ozone results in increased abundance of Soot metabolite] which results in decreased expression of AKR1E2 mRNA (PMID 28410501)
- Soot results in increased expression of and results in increased phosphorylation of AKT1 protein (PMID 35776887)
- [Soot co-treated with Benzo(a)pyrene] results in decreased expression of ALDH9A1 protein modified form (PMID 24464499)
- [Ozone results in increased abundance of Soot metabolite] which results in increased expression of APCS mRNA (PMID 28410501)
- [Air Pollutants results in increased abundance of Soot] which results in increased methylation of APEX1 promoter (PMID 29615218)
- [Soot co-treated with Benzo(a)pyrene] results in decreased expression of CAPG protein modified form (PMID 24464499)
- [NLRP3 protein results in increased susceptibility to Soot] which results in increased expression of CASP1 mRNA (PMID 35298317)
- Acetylcysteine inhibits the reaction [Soot analog results in increased expression of CASP3 protein] (PMID 30240709)
- bafilomycin A1 inhibits the reaction [Soot analog results in increased expression of CASP3 protein] (PMID 30240709)
- MK 2206 inhibits the reaction [Soot analog results in increased expression of CASP3 protein] (PMID 30240709)
- Acetylcysteine inhibits the reaction [Soot analog results in increased expression of CASP9 protein] (PMID 30240709)
- bafilomycin A1 inhibits the reaction [Soot analog results in increased expression of CASP9 protein] (PMID 30240709)
- MK 2206 inhibits the reaction [Soot analog results in increased expression of CASP9 protein] (PMID 30240709)
- W 7 inhibits the reaction [Soot results in increased expression of CAT mRNA] (PMID 33772346)
- [W 7 co-treated with Soot] results in increased expression of CCL5 mRNA (PMID 33772346)
- [Soot co-treated with Benzo(a)pyrene] results in increased expression of CIAPIN1 protein modified form (PMID 24464499)
- [Air Pollutants results in increased abundance of Soot] which results in increased methylation of CIMIP2C (PMID 28843141)
- [Soot co-treated with Benzo(a)pyrene] results in increased expression of CORO1C protein (PMID 24464499)
- [Soot co-treated with Benzo(a)pyrene] results in increased expression of CRK protein modified form (PMID 24464499)
- [Soot co-treated with Tetradecanoylphorbol Acetate] results in increased secretion of CXCL8 protein (PMID 39611946)
- [Vehicle Emissions results in increased abundance of Soot] which results in decreased secretion of CXCL8 protein (PMID 35736886)
- [Vehicle Emissions results in increased abundance of Soot] which results in increased expression of CXCL8 mRNA (PMID 35736886)
- [Soot co-treated with Benzo(a)pyrene] results in increased expression of CYP21A2 protein (PMID 24464499)
- DDX20 gene SNP affects the susceptibility to Soot (PMID 20211803)
- DGCR8 gene SNP affects the susceptibility to Soot (PMID 20211803)
- DICER1 gene SNP affects the susceptibility to Soot (PMID 20211803)
- [Soot co-treated with Benzo(a)pyrene] results in increased expression of DPYSL3 protein (PMID 24464499)
- W 7 inhibits the reaction [Soot results in increased expression of DUSP1 mRNA] (PMID 33772346)
- [Soot co-treated with Benzo(a)pyrene] results in decreased expression of ENO1 protein (PMID 24464499)
- [Air Pollutants results in increased abundance of Soot] which results in increased methylation of ERCC4 promoter (PMID 29615218)
- [[Vehicle Emissions results in increased abundance of Air Pollutants] which results in increased abundance of Soot] which results in decreased expression of EZR protein (PMID 37141245)
- [Air Pollutants results in increased abundance of Soot] which results in decreased methylation of F3 promoter (PMID 24385016)
- [Soot co-treated with Benzo(a)pyrene] results in increased expression of FAH protein (PMID 24464499)
- [Ozone results in increased abundance of Soot metabolite] which results in decreased expression of FCER1G mRNA (PMID 28410501)
- [Soot co-treated with Benzo(a)pyrene] results in increased expression of FLNC protein (PMID 24464499)
- FOXP3 promoter modified form affects the susceptibility to Soot (PMID 28630656)
- [Soot co-treated with Benzo(a)pyrene] results in increased expression of G6PD protein (PMID 24464499)
- [GEMIN4 gene SNP affects the susceptibility to [Air Pollutants results in increased abundance of Soot]] which affects the expression of MIR1-1 (PMID 24257509)
- [GEMIN4 gene SNP affects the susceptibility to [Air Pollutants results in increased abundance of Soot]] which affects the expression of MIR126 (PMID 24257509)
- [GEMIN4 gene SNP affects the susceptibility to [Air Pollutants results in increased abundance of Soot]] which affects the expression of MIR146A (PMID 24257509)
- [GEMIN4 gene SNP affects the susceptibility to [Air Pollutants results in increased abundance of Soot]] which affects the expression of MIR222 (PMID 24257509)
- [GEMIN4 gene SNP affects the susceptibility to [Air Pollutants results in increased abundance of Soot]] which affects the expression of MIR9-1 (PMID 24257509)
- GEMIN4 gene SNP affects the susceptibility to Soot (PMID 20211803, 26724585)
- [Soot co-treated with Benzo(a)pyrene] results in increased expression of GLOD4 protein modified form (PMID 24464499)
- [Soot co-treated with Benzo(a)pyrene] results in increased expression of GMPS protein (PMID 24464499)
- [Ozone results in increased abundance of Soot metabolite] which results in increased expression of GPR37 mRNA (PMID 28410501)
- [W 7 co-treated with Soot] results in increased expression of GPX2 mRNA (PMID 33772346)
- [W 7 co-treated with Soot] results in increased expression of GPX4 mRNA (PMID 33772346)
- [[Vehicle Emissions results in increased abundance of Soot] co-treated with [Air Pollutants results in increased abundance of [Sulfur Dioxide co-treated with Nitrogen Dioxide]]] results in increased expression of GSTA1 mRNA (PMID 35736886)
- [Vehicle Emissions results in increased abundance of Soot] which results in increased expression of GSTA1 mRNA (PMID 35736886)
- GSTM1 affects the susceptibility to Soot (PMID 21385671)
- GSTM1 gene SNP affects the susceptibility to Soot (PMID 19884647)
- GSTP1 gene polymorphism affects the susceptibility to Soot (PMID 20194081)
- W 7 inhibits the reaction [Soot results in increased expression of GTF2I mRNA] (PMID 33772346)
- [Ozone results in increased abundance of Soot metabolite] which results in decreased expression of HAMP mRNA (PMID 28410501)
- HFE gene polymorphism affects the susceptibility to Soot (PMID 20194081)
- [Vehicle Emissions results in increased abundance of Soot] which results in increased expression of HMOX1 mRNA (PMID 35736886)
- [Soot co-treated with Benzo(a)pyrene] results in increased expression of HNRNPH3 protein modified form (PMID 24464499)
- [Soot co-treated with Benzo(a)pyrene] results in decreased expression of HNRNPK protein modified form (PMID 24464499)
- [Soot co-treated with Benzo(a)pyrene] results in increased expression of HNRNPK protein modified form (PMID 24464499)
- [Ozone results in increased abundance of Soot metabolite] which results in decreased expression of HRH4 mRNA (PMID 28410501)
- [Soot co-treated with Benzo(a)pyrene] results in increased expression of HSPA4 protein modified form (PMID 24464499)
- [Soot co-treated with Benzo(a)pyrene] results in decreased expression of IDH3A protein (PMID 24464499)
- IL1B inhibits the reaction [Soot results in increased expression of IL33 mRNA] (PMID 35776887)
- [Soot co-treated with Lipopolysaccharides] results in increased secretion of IL1B protein (PMID 25216247)
- [Soot co-treated with Tetradecanoylphorbol Acetate] results in increased secretion of IL1B protein (PMID 39611946)
- Soot inhibits the reaction [Lipopolysaccharides results in increased secretion of IL1B protein] (PMID 25216247)
- [Ozone results in increased abundance of Soot metabolite] which results in increased expression of IL1R1 mRNA (PMID 28410501)
- [Ozone results in increased abundance of Soot metabolite] which results in increased expression of IL1RN mRNA (PMID 28410501)
- Acetylcysteine promotes the reaction [Soot results in increased expression of IL33 mRNA] (PMID 35776887)
- JUN promotes the reaction [Soot results in increased expression of IL33 mRNA] (PMID 35776887)
- [Ozone results in increased abundance of Soot metabolite] which results in decreased expression of IL33 mRNA (PMID 28410501)
- SR 11302 inhibits the reaction [Soot results in increased expression of IL33 mRNA] (PMID 35776887)
- [Vehicle Emissions results in increased abundance of Soot] which results in increased expression of IL6 mRNA (PMID 35736886)
- [Ozone results in increased abundance of Soot metabolite] which results in increased expression of IPCEF1 mRNA (PMID 28410501)
- [Soot co-treated with Benzo(a)pyrene] results in decreased expression of KRT10 protein modified form (PMID 24464499)
- [Soot co-treated with Benzo(a)pyrene] results in decreased expression of KRT18 protein modified form (PMID 24464499)
- [Soot co-treated with Benzo(a)pyrene] results in increased expression of KRT7 protein modified form (PMID 24464499)
- [Soot co-treated with Benzo(a)pyrene] results in increased expression of LASP1 protein (PMID 24464499)
- [Soot co-treated with Benzo(a)pyrene] results in increased expression of LGALS1 protein modified form (PMID 24464499)
- [Soot co-treated with Benzo(a)pyrene] results in increased expression of LMNA protein (PMID 24464499)
- [Soot co-treated with Benzo(a)pyrene] results in increased expression of LPP protein modified form (PMID 24464499)
- [Ozone results in increased abundance of Soot metabolite] which results in increased expression of LSM4 mRNA (PMID 28410501)
- [Soot co-treated with Sulfates] affects the methylation of MAP2K1 promoter (PMID 25395096)
- [Soot co-treated with Sulfates] affects the methylation of MAP2K5 promoter (PMID 25395096)
- [Soot co-treated with Sulfates] affects the methylation of MAP2K6 promoter (PMID 25395096)
- [Soot co-treated with Sulfates] affects the methylation of MAP3K14 promoter (PMID 25395096)
- [Soot co-treated with Sulfates] affects the methylation of MAP4K1 promoter (PMID 25395096)
- [Soot co-treated with Sulfates] affects the methylation of MAP4K4 promoter (PMID 25395096)
- [Soot co-treated with Sulfates] affects the methylation of MAPK10 promoter (PMID 25395096)
- [Soot co-treated with Sulfates] affects the methylation of MAPK9 promoter (PMID 25395096)
- [Soot co-treated with Sulfates] affects the methylation of MEF2A promoter (PMID 25395096)
- W 7 inhibits the reaction [Soot results in increased expression of MGST3 mRNA] (PMID 33772346)
- [Air Pollutants results in increased abundance of Soot] which results in decreased expression of MIR1-1 (PMID 24257509)
- [Air Pollutants results in increased abundance of Soot] which results in decreased expression of MIR126 (PMID 24257509)
- [Air Pollutants results in increased abundance of Soot] which results in decreased expression of MIR135A1 (PMID 24257509)
- [Air Pollutants results in increased abundance of Soot] which results in decreased expression of MIR146A (PMID 24257509)
- [Air Pollutants results in increased abundance of Soot] which results in decreased expression of MIR155 (PMID 24257509)
- [Air Pollutants results in increased abundance of Soot] which results in decreased expression of MIR21 (PMID 24257509)
- [Air Pollutants results in increased abundance of Soot] which results in decreased expression of MIR222 (PMID 24257509)
- [Air Pollutants results in increased abundance of Soot] which results in decreased expression of MIR9-1 (PMID 24257509)
- [XPO5 gene SNP affects the susceptibility to Soot] which affects the expression of MIR96 mRNA (PMID 26724585)
- [[Vehicle Emissions results in increased abundance of Soot] co-treated with [Air Pollutants results in increased abundance of [Sulfur Dioxide co-treated with Nitrogen Dioxide]]] results in increased expression of MMP9 mRNA (PMID 35736886)
- [[Vehicle Emissions results in increased abundance of Soot] co-treated with [Air Pollutants results in increased abundance of [Sulfur Dioxide co-treated with Nitrogen Dioxide]]] results in increased secretion of MMP9 protein (PMID 35736886)
- [Vehicle Emissions results in increased abundance of Soot] which results in decreased secretion of MMP9 protein (PMID 35736886)
- [Vehicle Emissions results in increased abundance of Soot] which results in increased expression of MMP9 mRNA (PMID 35736886)
- [W 7 co-treated with Soot] results in increased expression of MPO mRNA (PMID 33772346)
- W 7 inhibits the reaction [Soot results in increased expression of MPV17 mRNA] (PMID 33772346)
- [W 7 co-treated with Soot] results in increased expression of MT3 mRNA (PMID 33772346)
- [Air Pollutants results in increased abundance of Soot] which results in decreased methylation of MTA1 gene (PMID 28843141)
- [Soot co-treated with Benzo(a)pyrene] results in decreased expression of MVP protein modified form (PMID 24464499)
- [Soot co-treated with Benzo(a)pyrene] results in increased expression of MVP protein modified form (PMID 24464499)
- [Soot co-treated with Sulfates] affects the methylation of MYC promoter (PMID 25395096)
- [Soot co-treated with Benzo(a)pyrene] results in decreased expression of NAV1 protein modified form (PMID 24464499)
- [Ozone results in increased abundance of Soot metabolite] which results in decreased expression of NFRKB mRNA (PMID 28410501)
- [NLRP3 protein results in increased susceptibility to Soot] which results in increased expression of NLRP3 mRNA (PMID 35298317, 35298317)
- [W 7 co-treated with Soot] results in increased expression of NOS2 mRNA (PMID 33772346)
- [[Vehicle Emissions results in increased abundance of Air Pollutants] which results in increased abundance of Soot] which results in decreased methylation of NOS3 promoter (PMID 33573660)
- [Soot co-treated with Benzo(a)pyrene] results in decreased expression of NSFL1C protein (PMID 24464499)
- [Ozone results in increased abundance of Soot metabolite] which results in decreased expression of P2RX1 mRNA (PMID 28410501)
- [Soot co-treated with Sulfates] affects the methylation of PAK1 promoter (PMID 25395096)
- [Air Pollutants results in increased abundance of Soot] which results in increased methylation of PES1 (PMID 28843141)
- [Soot co-treated with Benzo(a)pyrene] results in increased expression of PFN2 protein modified form (PMID 24464499)
- Soot inhibits the reaction [Progesterone results in increased activity of PGR protein] (PMID 16198674)
- [Soot co-treated with Benzo(a)pyrene] results in increased expression of PHGDH protein (PMID 24464499)
- [Soot co-treated with Benzo(a)pyrene] results in increased expression of PLEC protein (PMID 24464499)
- [Ozone results in increased abundance of Soot metabolite] which results in decreased expression of PLEKHM1 mRNA (PMID 28410501)
- PPARG protein affects the susceptibility to Soot (PMID 24464499)
- [Soot co-treated with Benzo(a)pyrene] results in decreased activity of PPARG protein (PMID 24464499)
- [Ozone results in increased abundance of Soot metabolite] which results in increased expression of PRCP mRNA (PMID 28410501)
- W 7 inhibits the reaction [Soot results in increased expression of PRDX5 mRNA] (PMID 33772346)
